MNXR105187: L-valine transport via ABC system

Reaction: L-valine [side 1] + H(+) [side 1] + ADP [side 1] + phosphate [side 1] = L-valine [side 2] + ATP [side 1] + H2O [side 1]
Mass and charge balanced. Transport between compartments.
Compounds:
- L-valine (MNXM199; chebi:57762), C5H11NO2, charge 0, SMILES CC(C)[C@H]([NH3+])C(=O)[O-]
- H(+) (MNXM1; mnx:PROTON), H, charge 1, SMILES [H+]
- ADP (MNXM40333; chebi:456216), C10H12N5O10P2, charge -3, SMILES NC1=NC=NC2=C1N=CN2[C@@H]1O[C@H](COP(=O)([O-])OP(=O)([O-])[O-])[C@@H](O)[C@H]1O
- phosphate (MNXM9; chebi:43474), HO4P, charge -2, SMILES [H]OP(=O)([O-])[O-]
- ATP (MNXM3; chebi:30616), C10H12N5O13P3, charge -4, SMILES NC1=NC=NC2=C1N=CN2[C@@H]1O[C@H](COP(=O)([O-])OP(=O)([O-])OP(=O)([O-])[O-])[C@@H](O)[C@H]1O
- H2O (WATER; mnx:WATER), H2O, charge 0, SMILES [H]O[H]
EC numbers: 3.6.3.22 (Transferred entry: 7.4.2.2); 7.4.2.2 (ABC-type nonpolar-amino-acid transporter)

The same reaction in each source database:
- BiGG VALabc (L-valine transport via ABC system): ADP C10H12N5O10P2 [cytosol] + H+ [cytosol] + Phosphate [cytosol] + L-Valine [cytosol] = ATP C10H12N5O13P3 [cytosol] + H2O H2O [cytosol] + L-Valine [extracellular]
- BiGG VALabcpp (L-valine transport via ABC system (periplasm)): ADP C10H12N5O10P2 [cytosol] + H+ [cytosol] + Phosphate [cytosol] + L-Valine [cytosol] = ATP C10H12N5O13P3 [cytosol] + H2O H2O [cytosol] + L-Valine [periplasm]
- MetaCyc ABC-36-RXN: ATP [inside] + L-valine [outside] + H2O [inside] => ADP [inside] + phosphate [inside] + L-valine [inside] + H+ [inside]
- ModelSEED rxn05168 (nonpolar-amino-acid-transporting ATPase; 3.6.3.22-RXN.ce.metaexp.VAL_VAL; ABC-36-RXN.cp; ATP phosphohydrolase (nonpolar-amino-acid-transporting); L-Valine-ABC transport; L-valine transport via ABC system; L-valinetransportviaABCsystem): H2O [inside] + ATP [inside] + L-Valine [outside] = ADP [inside] + Phosphate [inside] + H+ [inside] + L-Valine [inside]
- ModelSEED rxn09373 (ABC-36-RXN.cp; ATP phosphohydrolase (nonpolar-amino-acid-transporting); L-Valine-ABC transport; L-valine transport via ABC system; L-valinetransportviaABCsystem; nonpolar-amino-acid-transporting ATPase): H2O [inside] + ATP [inside] + L-Valine [outside] = ADP [inside] + Phosphate [inside] + H+ [inside] + L-Valine [inside]
- VMH VALabc: Water [cytosol] + ATP [cytosol] + L-valine [extracellular] => h [cytosol] + ADP [cytosol] + hydrogenphosphate [cytosol] + L-valine [cytosol]
- VMH VALabcpp: Water [cytosol] + ATP [cytosol] + L-valine [periplasm] => h [cytosol] + ADP [cytosol] + hydrogenphosphate [cytosol] + L-valine [cytosol]
